amine dehydrogenase (EC 1.4.9.1): catalytic mechanism

Methylamine dehydrogenase is a heterotetrameric, periplasmic quinoprotein found in several forms of constitutive and facultative methylotrophic bacteria. The enzyme catalyses the oxidative deamination of primary amines to their corresponding aldehydes with the release of two electrons and two protons. The enzyme is induced when the methylotrophic bacteria are grown on media containing methylamine as the sole carbon, and therefore energy, source. The electron acceptor, Amicyanin, binds first to MADH to be reduced and then dissociates from MADH to react with cytochrome c-551i or cytochrome aa3 via the same binding site to be regenerated. Electrons can reach the terminal oxidase via different routes, and it cannot be concluded that one specific interaction is preferred.
Reference protein: Methylamine dehydrogenase heavy chain, mauB (P29894) of Paracoccus denitrificans; Methylamine dehydrogenase light chain, mauA (P22619) of Paracoccus denitrificans
Reaction: water (CHEBI:15377) + 2 copper(2+) (CHEBI:29036) + methylammonium (CHEBI:59338) => ammonium (CHEBI:28938) + formaldehyde (CHEBI:16842) + 2 hydron (CHEBI:15378) + 2 copper(1+) (CHEBI:49552)

Mechanism proposal 1 (rating 3 of 3): Methylamine dehydrogenase carries out the oxidation of methylamine. The enzyme forms a complex with the type I blue copper protein amicyanin and cytochrome. Electron transfer procedes from the protein-derived tryptophan tryptophylquinone (TTQ) cofactor to the copper in amicyanin and then to the heme group of the cytochrome.
Step 1. Asp76 deprotonates methylamine.
Step 2. Methylamine initiates a nucleophilic attack on the carbonyl carbon of the TQQ cofactor in an addition reaction with concomitant deprotonation of the amine nitrogen.
Step 3. The amine nitrogen lone pair initiates the elimination of water with concomitant deprotonation of the amine nitrogen.
Step 4. Water deprotonates Asp76.
Step 5. Asp76 deprotonated the alpha-carbon with concomitant double bond rearrangement into the TQQ cofactor.
Step 6. The amide nitrogen deprotonates water, which initiates a nucleophilic attack on the alpha-carbon in an addition reaction.
Step 7. Asp32 deprotonates the newly added hydroxyl group, eliminating the cofactor with concomitant deprotonation of Asp76, the formaldehyde products is released.
Step 8. Asp76 deprotonates the amine nitrogen, with concomitant double bond rearrangement and a single electron transfer from the cofactor to amicyanin. Produces a delocalised radical charge over the intermediate N-C=C-O and the aromatic ring.
Step 9. A single electron is transferred to the heme group of the cytochrome.
Step 10. The amide nitrogen deprotonates water, which initiates a nucleophilic attack on the carbon of the cofactor in an addition reaction
Step 11. The amine nitrogen deprotonates the newly added hydroxyl group, which eliminates ammonia.
Step 12. Ammonia deprotonates Asp32 and water deprotonates Asp76 in an inferred return step.
Chemical components: bimolecular nucleophilic addition, native state of cofactor regenerated, overall product formed, native state of enzyme regenerated, unimolecular elimination by the conjugate base, electron transfer, bimolecular elimination, intermediate formation, proton transfer, intramolecular elimination
References: Proline 96 of the Copper Ligand Loop of Amicyanin Regulates Electron Transfer from Methylamine Dehydrogenase by Positioning Other Residues at the Protein−Protein Interface (PMID:21268585); Identification of a New Reaction Intermediate in the Oxidation of Methylamine Dehydrogenase by Amicyanin† (PMID:10200175); doi:10.1016/s1570-9639(03)00056-6; doi:10.1021/ja9934246; Refined crystal structure of methylamine dehydrogenase from Paracoccus denitrificans at 1.75 Å resolution (PMID:9514722); Structure of an electron transfer complex: methylamine dehydrogenase, amicyanin, and cytochrome c551i (PMID:8140419); Structure and mechanism of tryptophylquinone enzymes (PMID:15888309); doi:10.1074/jbc.273.23.14254; Crystal structure of an electron-transfer complex between methylamine dehydrogenase and amicyanin. (PMID:1599920); doi:10.1007/978-3-0348-8397-9_32

Mechanism proposal 2 (rating 2 of 3): Methylamine dehydrogenase carries out the oxidation of methylamine. In this alternative mechanism the only difference to the first mechanism proposed is that steps 3 and 5 are performed by bases external to the cofactor-substrate complex, and after step 5 the identities of the Asp residues are flipped.
Step 1. Asp76 deprotonates methylamine.
Step 2. Methylamine initiates a nucleophilic attack on the carbonyl carbon of the TQQ cofactor in an addition reaction with concomitant deprotonation of the amine nitrogen.
Step 3. In this base activated dehydration, it is likely one of the Asp residues (likely Asp32) acts as the base.
Step 4. Asp76 deprotonated the alpha-carbon with concomitant double bond rearrangement into the TQQ cofactor.
Step 5. Asp32B deprotonates water, which initiates a nucleophilic attack on the alpha-carbon in an addition reaction, the nitrogen of the intermediate is reprotonated from Asp73B.
Step 6. Asp76 deprotonates the newly added hydroxyl group, eliminating the cofactor with concomitant deprotonation of Asp32, the formaldehyde products is released.
Step 7. Asp32 deprotonates the amine nitrogen, with concomitant double bond rearrangement and a single electron transfer from the cofactor to amicyanin.
Step 8. A single electron is transferred to amicyanin.
Step 9. The amide nitrogen deprotonates water, which initiates a nucleophilic attack on the carbon of the cofactor in an addition reaction
Step 10. The amine nitrogen deprotonates the newly added hydroxyl group, which eliminates ammonia. Ammonia reprotonates from Asp32B.
Step 11. Water deprotonates Asp76 in an inferred return step.
Chemical components: bimolecular nucleophilic addition, native state of cofactor regenerated, native state of enzyme regenerated, unimolecular elimination by the conjugate base, charge delocalisation, electron transfer, radical formation, redox reaction, cofactor used, bimolecular elimination, proton transfer, intramolecular elimination, radical termination
References: doi:10.1021/ja9934246

Catalytic residues:
- Asp133 (Asp76 in PDB 2bbk chain L, CATH 2.60.30.10): electrostatic stabiliser, proton acceptor, proton donor
- Trp114 (Trp57 in PDB 2bbk chain L, CATH 2.60.30.10), ptm, Trq: proton acceptor, proton donor, proton relay
- Tyr176 (Tyr119 in PDB 2bbk chain L, CATH 2.60.30.10): steric role
- Thr179 (Thr122 in PDB 2bbk chain L, CATH 2.60.30.10): electrostatic stabiliser
- Asp89 (Asp32 in PDB 2bbk chain L, CATH 2.60.30.10): electrostatic stabiliser, proton acceptor, proton donor
- Trp165 (Trp108 in PDB 2bbk chain L, CATH 2.60.30.10), ptm: proton acceptor, proton donor, proton relay, single electron donor
- Phe110 (Phe66 in PDB 2bbk chain H, CATH 2.130.10.10): steric role
